Sodium Selenite
Sus scrofa, Comparative Toxicogenomics Database, MeSH D018038

Sodium Selenite affects the expression of mRNA:
- BAX, BCL2L1 (PMID 17342738)

Sodium Selenite results in increased expression of protein:
- MAPK1, MAPK3 (PMID 17342738)

Sodium Selenite results in decreased expression of protein:
- CASP3 (PMID 17342738)

Sodium Selenite results in increased activity of protein:
- GPX4 (PMID 10998458)

Interactions in context:
- Sodium Selenite inhibits the reaction [bisphenol A results in increased expression of ATF4 protein] (PMID 37108405)
- Sodium Selenite inhibits the reaction [bisphenol A results in increased expression of ATF6 protein] (PMID 37108405)
- Sodium Selenite inhibits the reaction [[Cadmium Chloride co-treated with MIR125A mRNA mutant form] results in increased expression of BAK1 protein] (PMID 26607349)
- Sodium Selenite inhibits the reaction [Cadmium Chloride results in increased expression of BAK1 protein] (PMID 26607349)
- Sodium Selenite inhibits the reaction [MIR125A mRNA mutant form results in increased expression of BAK1 protein] (PMID 26607349)
- Sodium Selenite inhibits the reaction [bisphenol A results in increased expression of BAX mRNA] (PMID 37108405)
- Sodium Selenite inhibits the reaction [bisphenol A results in increased expression of BAX protein] (PMID 37108405)
- Sodium Selenite inhibits the reaction [[Cadmium Chloride co-treated with MIR125A mRNA mutant form] results in increased expression of BAX protein] (PMID 26607349)
- Sodium Selenite inhibits the reaction [Cadmium Chloride results in increased expression of BAX protein] (PMID 26607349)
- Sodium Selenite inhibits the reaction [MIR125A mRNA mutant form results in increased expression of BAX protein] (PMID 26607349)
- Sodium Selenite inhibits the reaction [bisphenol A results in decreased expression of BCL2 mRNA] (PMID 37108405)
- Sodium Selenite inhibits the reaction [bisphenol A results in decreased expression of BCL2 protein] (PMID 37108405)
- Sodium Selenite inhibits the reaction [Cadmium Chloride promotes the reaction [MIR125A mRNA mutant form results in decreased expression of BCL2 protein]] (PMID 26607349)
- Sodium Selenite inhibits the reaction [Cadmium Chloride results in decreased expression of BCL2 protein] (PMID 26607349)
- Sodium Selenite inhibits the reaction [MIR125A mRNA mutant form results in decreased expression of BCL2 protein] (PMID 26607349)
- Sodium Selenite affects the reaction [bisphenol A results in decreased expression of BCL2L1 protein] (PMID 37108405)
- Sodium Selenite inhibits the reaction [bisphenol A results in increased expression of CASP3 protein] (PMID 37108405)
- Sodium Selenite inhibits the reaction [[Cadmium Chloride co-treated with MIR125A mRNA mutant form] results in increased expression of CASP3 protein] (PMID 26607349)
- Sodium Selenite inhibits the reaction [Cadmium Chloride results in increased expression of CASP3 protein] (PMID 26607349)
- Sodium Selenite inhibits the reaction [Hydrogen Peroxide results in increased activity of CASP3 protein] (PMID 15191356)
- Sodium Selenite inhibits the reaction [MIR125A mRNA mutant form results in increased expression of CASP3 protein] (PMID 26607349)
- Sodium Selenite inhibits the reaction [bisphenol A results in increased expression of CASP8 mRNA] (PMID 37108405)
- Sodium Selenite inhibits the reaction [bisphenol A results in increased expression of CASP9 mRNA] (PMID 37108405)
- Sodium Selenite inhibits the reaction [[Cadmium Chloride co-treated with MIR125A mRNA mutant form] results in increased expression of CASP9 protein] (PMID 26607349)
- Sodium Selenite inhibits the reaction [Cadmium Chloride results in increased expression of CASP9 protein] (PMID 26607349)
- Sodium Selenite inhibits the reaction [MIR125A mRNA mutant form results in increased expression of CASP9 protein] (PMID 26607349)
- Sodium Selenite inhibits the reaction [bisphenol A results in decreased activity of CAT protein] (PMID 37108405)
- Sodium Selenite inhibits the reaction [bisphenol A results in decreased expression of CLDN1 protein] (PMID 37108405)
- Sodium Selenite inhibits the reaction [bisphenol A results in increased expression of DDIT3 protein] (PMID 37108405)
- Sodium Selenite inhibits the reaction [bisphenol A results in increased phosphorylation of EIF2AK3 protein] (PMID 37108405)
- Sodium Selenite inhibits the reaction [bisphenol A results in increased expression of ERN1 protein] (PMID 37108405)
- Sodium Selenite inhibits the reaction [bisphenol A results in increased expression of HSPA5 protein] (PMID 37108405)
- Sodium Selenite inhibits the reaction [bisphenol A results in increased expression of IFNG mRNA] (PMID 37108405)
- Sodium Selenite inhibits the reaction [bisphenol A results in decreased expression of IL10 mRNA] (PMID 37108405)
- Sodium Selenite inhibits the reaction [bisphenol A results in increased expression of IL17A mRNA] (PMID 37108405)
- Sodium Selenite inhibits the reaction [bisphenol A results in increased expression of IL1B mRNA] (PMID 37108405)
- Sodium Selenite inhibits the reaction [bisphenol A results in increased expression of IL6 mRNA] (PMID 37108405)
- Sodium Selenite inhibits the reaction [Cadmium results in decreased expression of MIR125A mRNA] (PMID 26607349)
- Sodium Selenite affects the reaction [bisphenol A results in decreased expression of OCLN protein] (PMID 37108405)
- Ditiocarb promotes the reaction [Sodium Selenite inhibits the reaction [POMC protein results in increased secretion of Hydrocortisone]] (PMID 21466817)
- Sodium Selenite inhibits the reaction [POMC protein results in increased secretion of Hydrocortisone] (PMID 21466817)
- Sodium Selenite affects the reaction [bisphenol A results in decreased expression of TJP1 protein] (PMID 37108405)
- Sodium Selenite inhibits the reaction [bisphenol A results in increased expression of TNF mRNA] (PMID 37108405)

Effects on cell and tissue processes:
- Cadmium Chloride inhibits the reaction [Sodium Selenite inhibits the reaction [MIR125A mRNA mutant form results in increased apoptotic process]], in Kidney, Epithelial Cells, Cell Line (PMID 26607349)
- Sodium Selenite inhibits the reaction [bisphenol A results in increased apoptotic process], in Colon, Epithelial Cells, Cell Line (PMID 37108405)
- Sodium Selenite inhibits the reaction [Cadmium Chloride results in increased apoptotic process], in Kidney, Epithelial Cells, Cell Line (PMID 26607349)
- Sodium Selenite inhibits the reaction [MIR125A mRNA mutant form results in increased apoptotic process], in Kidney, Epithelial Cells, Cell Line (PMID 26607349)
- Sodium Selenite inhibits the reaction [bisphenol A results in decreased cellular metabolic process], in Colon, Epithelial Cells, Cell Line (PMID 37108405)
- Sodium Selenite inhibits the reaction [[bisphenol A results in increased detection of oxidative stress] which results in increased abundance of Malondialdehyde], in Colon, Epithelial Cells, Cell Line (PMID 37108405)
- Sodium Selenite inhibits the reaction [bisphenol A results in decreased glutathione peroxidase activity], in Colon, Epithelial Cells, Cell Line (PMID 37108405)
- Sodium Selenite inhibits the reaction [bisphenol A results in decreased superoxide dismutase activity], in Colon, Epithelial Cells, Cell Line (PMID 37108405)
